7-cyano-7-deazaguanine biosynthesis in Staphylococcus saprophyticus subsp. saprophyticus (strain ATCC 15305 / DSM 20229 / NCIMB 8711 / NCTC 7292 / S-41)

Class: Purine metabolism

Member: 7-cyano-7-deazaguanine synthase, gene queC (SSP2008), UniProt Q49VQ7, EC 6.3.4.20
  7-carboxy-7-carbaguanine + NH4(+) + 2 ATP => 7-cyano-7-carbaguanine + 2 AMP + 2 diphosphate + 2 H(+) [RHEA:27982]
  7-carboxy-7-carbaguanine + ATP + H(+) => 7-carboxyadenylyl-7-carbaguanine + diphosphate [RHEA:85175]
  7-carboxyadenylyl-7-carbaguanine + NH4(+) => 7-amido-7-carbaguanine + AMP + 2 H(+) [RHEA:85179]
  7-amido-7-carbaguanine + ATP => 7-iminomethyladenylyl-7-carbaguanine + diphosphate [RHEA:85183]
  7-iminomethyladenylyl-7-carbaguanine => 7-cyano-7-carbaguanine + AMP + H(+) [RHEA:85187]
  Cofactors: Zn(2+)
  Evidence for the pathway: by sequence model
